tnni1b (ZFIN:ZDB-GENE-041212-37)
Organism: Danio rerio
Type: Gene Ontology causal activity model

Annotated activities:
- tnni1b has no recorded molecular function [no data found: GO_REF:0000015]
- tnni1b acts causally upstream of or within heart development [mutant phenotype: PMID 23851054]